Ddx27: innate immunity interactions
Curated in InnateDB. Organism: Mus musculus.

Eed interacts with Ddx27 (physical association). coimmunoprecipitation, stem cell, embryo, PMID 24457600; affinity chromatography technology, PMID 24457600